ADSS1 (Homo sapiens): relations recorded in Comparative Toxicogenomics Database
Gene-to-gene relations here were derived automatically, often by joining two papers through a shared chemical. They need not mean that one gene acts on the other.

ADSS1 has its expression controlled by NOG [PMID 27188386].
ADSS1 is affected by 2,2',4,4'-Tetrabromodiphenyl ether [PMID 31675489]; 2,4,6-tribromophenol [PMID 31675489]; 2,4-dibromophenyl 2,4,6-tribromophenyl ether [PMID 31675489]; 3,3',5,5'-tetrabromobisphenol A [PMID 31675489]; 4,4'-sulfonyldiphenol [PMID 27685785, 31601247]; Arsenic [PMID 25304211]; N(alpha)-methyl-L-tryptophan [PMID 31054353]; aflatoxin B1 [PMID 19770486, 22100608]; all-trans-retinoic acid [PMID 33167477]; atrazine [PMID 22378314]; benzo[a]pyrene [PMID 22228805, 27901495, 35870112]; bis(2-ethylhexyl) phthalate [PMID 28412506]; bisphenol A [PMID 30903817, 31675489]; carbamazepine [PMID 25979313]; cisplatin [PMID 27392435]; copper(II) sulfate [PMID 19549813]; cyclosporin A [PMID 20106945, 25562108]; decabromodiphenyl ether [PMID 31675489]; dioxygen [PMID 26516004]; dorsomorphin [PMID 27188386]; doxorubicin [PMID 29803840]; entinostat [PMID 27188386]; hydrogen peroxide [PMID 20044591]; nickel atom [PMID 24768652, 25583101]; paracetamol [PMID 29067470].
ADSS1 is affected by perfluorononanoic acid [PMID 32588087]; phenobarbital [PMID 19159669]; phenylmercury acetate [PMID 26272509, 27188386]; quercetin [PMID 21632981]; quinolin-8-ol [PMID 21632981]; silicon dioxide [PMID 25895662]; thimerosal [PMID 27188386]; urethane [PMID 28818685]; valproic acid [PMID 17292431, 25979313, 29154799].